Organism: Homo sapiens

Receptors in cell-cell communication lists:
- NCR3 (Natural cytotoxicity triggering receptor 3): listed by CellChatDB (via LIANA), CellChatDB v2, CellPhoneDB (via LIANA), CellPhoneDB v5, ConnectomeDB2025, ICELLNET v2, LIANA consensus, OmniPath ligrecextra, connectomeDB2020; BAG signalling; secreted signaling; ligand-receptor; secreted ligand; stimulation; PMID 30021652, 18055229, 18852879, 24133212, 22807449

Ligand: BAG6
Protein name: Large proline-rich protein BAG6